5-Sulfosalicylate + Oxygen <=> 2,5-Dihydroxybenzoate + Sulfate
KEGG reaction R07686

## Equation
5-Sulfosalicylate + Oxygen <=> 2,5-Dihydroxybenzoate + Sulfate

## Compounds
* Oxygen (C00007, O2)
* Sulfate (C00059, H2SO4)
* 2,5-Dihydroxybenzoate (C00628, C7H6O4)
* 5-Sulfosalicylate (C16199, C7H6O6S)

## Substrate-product pairs
* 2,5-Dihydroxybenzoate / 5-Sulfosalicylate (RC01845)

## Pathways
* Naphthalene degradation (map00626)

## Comment
* incomplete reaction (unidentified electron-donor)
